Lipoxygenase Inhibitors
Rattus norvegicus, Comparative Toxicogenomics Database, MeSH D016859

Effects on cell and tissue processes:
- Lipoxygenase Inhibitors inhibits the reaction [Deferoxamine results in increased histamine secretion mediated by immunoglobulin], in Peritoneum, Mast Cells (PMID 6188682)
